Zinc fingers HIT-type
Organism: Homo sapiens
Source: HGNC, mainclass

Members (6):
- DDX59, INO80B, ZNHIT1, ZNHIT2, ZNHIT3, ZNHIT6